Reaction: deoxyhumulone (MNXM11406) + dimethylallyl diphosphate (MNXM132) = diphosphate (MNXM11) + H(+) (MNXM1) + lupulone (MNXM738761)
Mass and charge balanced.

The same reaction in each source database:
- MetaCyc: prenyl diphosphate + deoxyhumulone => diphosphate + lupulone
- Rhea: deoxyhumulone + dimethylallyl diphosphate = lupulone + diphosphate + H(+)
- ModelSEED: DMAPP + deoxyhumulone = PPi + 2 H+ + Lupulone

Names: 2-acyl-4-prenylphloroglucinol 6-prenyltransferase
EC numbers: 2.5.1.137 (2-acyl-4-prenylphloroglucinol 6-prenyltransferase)
Source identifiers: MetaCyc RXN-18441, Rhea 51804, ModelSEED rxn47136
MetaNetX MNXR169747
